Protein: RYR2 (ryanodine receptor 2)
Species: Oryctolagus cuniculus
Database: PhosphoSitePlus regulatory sites
Protein type: Channel, ligand-gated; Membrane protein, integral; Membrane protein, multi-pass; Transporter; Transporter, ion channel
UniProt: P30957

Modified sites with a known effect (1):
- S2815 phosphorylation: ISQTSQVsVDAAHGY | function: activity, inhibited | note: inhibits SERCA2 activity | PMID 21555709
